Regulon: SMb21706 regulon
Organism: Mesorhizobium loti MAFF303099
Source: RegPrecise 3
Regulator type: Transcription factor
Regulation mode: repressor
Size: 5 genes in 1 operons
Method: comparative genomics reconstruction; positions are relative to the first gene's start codon
Biological process: Sugar utilization
Regulator family: LacI
Regulator locus tag: mlr2242
Regulog: SMb21706 - Rhizobiales

Regulated operons:
- SMb21706-SMb20634-SMb20633-SMb20632-PF07944. Sites: TTGAGAAAAGGTTTTTCCAA at -149 (score 6.2); AAGAGAAAACCTTTTCCCAA at -81 (score 6.2). Genes: SMb21706 (mlr2242): Transcriptional regulator, LacI family; SMb20634 (mlr2244): sugar ABC transporter, periplasmic solute-binding protein; SMb20633 (mlr2245): sugar ABC transporter, permease protein; SMb20632 (mlr2246): sugar ABC transporter, permease protein; PF07944 (mlr2247): Protein of unknown function DUF1680.
